Participation of biomarkers of metapathway state (BMS: glutamic acid, oxoglutaric acid, ATP, pyruvate, NADPH, NADH, CO2, and O2) in metabolic processes and their relation to disease
Towards Metabolomics-Guided Healthy and Anti-Aging Nutrition. Petr G. Lokhov, et al. Metabolites. 2026 Apr;16(4). PMC13118237, F3

Participation of biomarkers of metapathway state (BMS: glutamic acid, oxoglutaric acid, ATP, pyruvate, NADPH, NADH, CO2, and O2) in metabolic processes and their relation to disease. The figure was drawn based on the review of published data. The figure shows the deep integration of BMS into central metabolic processes and confirms their connection with the development of diseases
